pirimiphos methyl
Anopheles albimanus, Comparative Toxicogenomics Database, MeSH C014153

Interactions in context:
- ACHE protein affects the susceptibility to pirimiphos methyl (PMID 17710279)
